Automatic matches of the figure's words to Homo sapiens gene names (unchecked): PAEP, PREP, PTPN22, GALP, GCK, MAP4K3, RGS19, MAEA, BGN, GPI, PGPEP1, DECR1, UBR5, ATP8A2, EDA, CTSL, NLN

Caption: Genetic targets in central metabolic pathways for MEP-dependent carotenoid biosynthesis.
Paper: Modification of targets related to the Entner–Doudoroff/pentose phosphate pathway route for methyl-d-erythritol 4-phosphate-dependent carotenoid biosynthesis in Escherichia coli. Chun Li, et al. Microb Cell Fact. 2015;14:117. PMC4534122, F1
Pathway figure: Genetic targets in central metabolic pathways for MEP-dependent carotenoid biosynthesis
